# Skin
Organism: Homo sapiens
Source: PanglaoDB, organ

Members (161):
1. ACHE, ADIPOR1, AHNAK2, AHR, ANGPTL4, ANXA8, AQP3, ATOH1, BMI1, BNC2, CALCA, CALML5, CAMP, CCL2, CCN5, CCR6, CD1A, CD207, CD24, CD80, CD99, CDH1, CEBPA, CEBPB, CHGA, CLDN1, CNR2, CRABP1, CRH, CRHR1, CTNS, CXCL1, CYP24A1, DCT, DEFB103B, DKK3, DMKN, DSC3, DSG2, DSG4, EHF, ENPP1, ENTPD2, EPCAM, EXO1, F2RL1, FCGR1A, FCGR2A, FFAR2, FFAR3
2. FGF5, FILIP1L, FLG, FLI1, FST, GFI1, GJB3, GNAI1, GPNMB, HLA-DMA, HLA-DMB, HLA-DQA1, HLA-DQA2, HLA-DQB1, HLA-DQB2, HLA-DRA, HLA-DRB1, HLA-DRB5, HOXC13, HRH1, HSPB1, ICAM1, ID2, IHH, IL13RA1, IL24, IRF3, IVL, KLC2, KLF5, KPRP, KRT1, KRT10, KRT14, KRT15, KRT16, KRT17, KRT18, KRT20, KRT36, KRT37, KRT5, KRT7, KRT8, KRT81, KRT84, KRT86, LAMA5, LAMC2, LCN2
3. LGALS7B, LOXL2, LTA4H, MC1R, MEN1, MITF, MLANA, MUC1, NGFR, PAX3, PI3, PIEZO2, PKP1, PKP3, PLEC, PMEL, POMC, POU4F3, PPARA, PPARD, PPARG, PRKCA, PRKCB, PRKN, PTGDS, PTGER2, PTN, PTPRC, Q9D154, RAB38, RDH12, REL, RIPK4, S100A14, S100A7, SBSN, SFN, SGPP1, SIRT7, SLC45A2, SLK, SOX2, SOX9, SPRR1A, SPRR1B, SRD5A2, TFAP2A, TGM1, TLR2, TLR4
4. TLR9, TP63, TPH2, TRIM29, TRPM1, TRPV4, TTF1, TYR, TYRP1, VIL1, ZC3H7A